EC 2.7.1.218, fructoselysine 6-kinase (SABIO-RK enzyme)
Class: Transferases > Transferring phosphorous-containing groups > Phosphotransferases with an alcohol group as acceptor

Reactions measured:
- ATP + epsilon-Fructoselysine <-> ADP + Fructoselysine 6-phosphate